Organism: Homo sapiens

Causal relations, from stimulus to outcome:
1. SMAD3 (SMAD family member 3) is a component of SMAD3/SMAD4 (complex) [nuclear factor].
  Evidence (PMID 9843571; Homo sapiens): TGF-beta treatment initiates a kinase cascade that results in the phosphorylation of Smad3, followed by its heteromerization with Smad4 and subsequent translocation into the nucleus.
2. TGFB1 (Transforming growth factor beta-1 proprotein) [extracellular] up-regulates Activated PSC (phenotype) [extracellular].
  Evidence (PMID 38540204; Homo sapiens, pancreas): Resident fibroblasts, especially PSC, have the ability to transdifferentiate from a "quiescent" retinoid/lipid storing phenotype in the normal pancreas to an "activated" α-smooth muscle-actin-producing myofibroblastic phenotype through tumor-derived stimuli such as cytokines (interleukin(IL)-1, IL-6, and IL-8 and tumor necrosis factor (TNF)-α), growth factors (platelet-derived growth factor (PDGF) and tumor growth factor (TGF)-β), and reactive oxygen species [33]. Activated PSCs can, in turn, produce autocrine factors such as PDGF, TGF-β, and cytokines, which may contribute to a looping mechanism promoting a desmoplastic reaction
3. TGFB1 [extracellular] up-regulates the activity of Av/b5 integrin (complex) [receptor] by binding.
  Evidence (PMID 21900405; Homo sapiens): The LAPs of TGF-β1 and TGF-β3 contain RGD sequences near the carboxyl termini. The TGF-β1 form of LAP (LAP1) binds the RGD-binding integrins αvβ1, αvβ3, αvβ5, αvβ6, αvβ8, and α8β1, and LAP3 binds αvβ6 and αvβ8
4. TGFB1 [extracellular] up-regulates the activity of TGFBR1 [receptor] by binding.
  Evidence (PMID 22326956; Homo sapiens): TGF-beta signaling mediates a wide range of biological activities in development and disease. TGF-beta ligands signal through heterodimeric type I and type II receptors (TGF-beta receptor type I [TbetaRI, also known as ALK5 and TGFBR1] and TbetaRII) that are members of the serine/threonine kinase family.
5. TGFB1 [extracellular] up-regulates the activity of Av/b1 integrin (complex) [receptor] by binding.
  Evidence (PMID 21900405; Homo sapiens): The LAPs of TGF-β1 and TGF-β3 contain RGD sequences near the carboxyl termini. The TGF-β1 form of LAP (LAP1) binds the RGD-binding integrins αvβ1, αvβ3, αvβ5, αvβ6, αvβ8, and α8β1, and LAP3 binds αvβ6 and αvβ8
6. TGFB1 [extracellular] up-regulates the activity of Av/b3 integrin (complex) [receptor] by binding.
  Evidence (PMID 21900405; Homo sapiens): The LAPs of TGF-β1 and TGF-β3 contain RGD sequences near the carboxyl termini. The TGF-β1 form of LAP (LAP1) binds the RGD-binding integrins αvβ1, αvβ3, αvβ5, αvβ6, αvβ8, and α8β1, and LAP3 binds αvβ6 and αvβ8
7. TGFB1 [extracellular] up-regulates the activity of Av/b6 integrin (complex) [receptor] by binding.
  Evidence (PMID 21900405; Homo sapiens): The LAPs of TGF-β1 and TGF-β3 contain RGD sequences near the carboxyl termini. The TGF-β1 form of LAP (LAP1) binds the RGD-binding integrins αvβ1, αvβ3, αvβ5, αvβ6, αvβ8, and α8β1, and LAP3 binds αvβ6 and αvβ8
8. TGFB1 [extracellular] up-regulates the activity of Av/b8 integrin (complex) [receptor] by binding.
  Evidence (PMID 21900405; Homo sapiens): The LAPs of TGF-β1 and TGF-β3 contain RGD sequences near the carboxyl termini. The TGF-β1 form of LAP (LAP1) binds the RGD-binding integrins αvβ1, αvβ3, αvβ5, αvβ6, αvβ8, and α8β1, and LAP3 binds αvβ6 and αvβ8
9. FN1 (Fibronectin) [extracellular] up-regulates Av/b6 integrin (complex) [receptor] by binding.
  Evidence (PMID 1532572; Homo sapiens): Integrin alpha v beta 6 binds to fibronectin, but not to vitronectin or collagen i. cell adhesion assays show that fg-2 cell attachment to fibronectin is only partially inhibited by anti-beta 1 integrin antibodies, implying that other fibronectin receptors may be involved.
10. FN1 [extracellular] up-regulates Epithelial-mesenchymal_transition (phenotype) (indirect).
  Evidence (PMID 28109697; Homo sapiens): Epithelial-Mesenchymal Transition (EMT) is a dynamic process through which epithelial cells transdifferentiate from an epithelial phenotype into a mesenchymal phenotype.Here we investigate the role of the extracellular matrix (ECM) protein fibronectin (FN) in this process. We demonstrate that inhibition of FN fibrillogenesis blocks activation of the Transforming Growth Factor-Beta (TGF-β) signaling pathway via Smad2 signaling, decreases cell migration and ultimately leads to inhibition of EMT.
11. TGFB3 (Transforming growth factor beta-3 proprotein) [extracellular] up-regulates the activity of Av/b6 integrin (complex) [receptor] by binding.
  Evidence (PMID 21900405; Homo sapiens): The LAPs of TGF-β1 and TGF-β3 contain RGD sequences near the carboxyl termini. The TGF-β1 form of LAP (LAP1) binds the RGD-binding integrins αvβ1, αvβ3, αvβ5, αvβ6, αvβ8, and α8β1, and LAP3 binds αvβ6 and αvβ8
12. TNC (Tenascin) [extracellular] up-regulates the activity of Av/b1 integrin (complex) [receptor] by binding.
  Evidence (PMID 38058842; Homo sapiens, pancreatic adenocarcinoma cell line): TNC is shown to bind to integrin receptors expressed in adjacent PAAD cells, thereby inducing EMT. In addition, TNC expression in CAFs had significant positive correlations with ITGαV, ITGβ1, or ITGβ3 expression in cancer cells, which supports our speculations that the TNC-integrin signaling axis promotes the EMT pathway in cancer cells.
13. TNC [extracellular] up-regulates the activity of Av/b6 integrin (complex) [receptor] by binding.
  Evidence (PMID 25793576; Homo sapiens, epithelial cell line): Integrin αvβ6 is an epithelial-specific integrin that is a receptor for fibronectin (FN), vitronectin (VN), TNC, and the latency-associated peptide (LAP) of transforming growth factor (TGF)-β.
14. TNC [extracellular] up-regulates the activity of Av/b3 integrin (complex) [receptor] by binding.
  Evidence (PMID 38058842; Homo sapiens, pancreatic adenocarcinoma cell line): TNC is shown to bind to integrin receptors expressed in adjacent PAAD cells, thereby inducing EMT. In addition, TNC expression in CAFs had significant positive correlations with ITGαV, ITGβ1, or ITGβ3 expression in cancer cells, which supports our speculations that the TNC-integrin signaling axis promotes the EMT pathway in cancer cells.
15. Activated PSC (phenotype) [extracellular] up-regulates the quantity of TGFB1 [extracellular].
  Evidence (PMID 38540204; Homo sapiens, pancreas): Resident fibroblasts, especially PSC, have the ability to transdifferentiate from a "quiescent" retinoid/lipid storing phenotype in the normal pancreas to an "activated" α-smooth muscle-actin-producing myofibroblastic phenotype through tumor-derived stimuli such as cytokines (interleukin(IL)-1, IL-6, and IL-8 and tumor necrosis factor (TNF)-α), growth factors (platelet-derived growth factor (PDGF) and tumor growth factor (TGF)-β), and reactive oxygen species [33]. Activated PSCs can, in turn, produce autocrine factors such as PDGF, TGF-β, and cytokines, which may contribute to a looping mechanism promoting a desmoplastic reaction
16. ECM (stimulus) [extracellular] up-regulates Av/b3 integrin (complex) [receptor].
  Evidence (PMID 30889378; Homo sapiens): Upon binding to the extracellular matrix (ECM), the integrins organize the cytoskeleton and activate intracellular signaling, regulating complex cellular behaviors, including survival, proliferation, migration, and various cell fate transitions
17. ECM (stimulus) [extracellular] up-regulates Av/b5 integrin (complex) [receptor].
  Evidence (PMID 30889378; Homo sapiens): Upon binding to the extracellular matrix (ECM), the integrins organize the cytoskeleton and activate intracellular signaling, regulating complex cellular behaviors, including survival, proliferation, migration, and various cell fate transitions
18. ECM (stimulus) [extracellular] up-regulates Av/b8 integrin (complex) [receptor].
  Evidence (PMID 30889378; Homo sapiens): Upon binding to the extracellular matrix (ECM), the integrins organize the cytoskeleton and activate intracellular signaling, regulating complex cellular behaviors, including survival, proliferation, migration, and various cell fate transitions
19. ECM (stimulus) [extracellular] up-regulates Av/b6 integrin (complex) [receptor].
  Evidence (PMID 30889378; Homo sapiens): Upon binding to the extracellular matrix (ECM), the integrins organize the cytoskeleton and activate intracellular signaling, regulating complex cellular behaviors, including survival, proliferation, migration, and various cell fate transitions
20. TGFBR1 (TGF-beta receptor type-1) [receptor] up-regulates the activity of SMAD3 by phosphorylation at Ser425 (SIRCSSVs).
  Evidence (PMID 19458083; Mus musculus, Mv1Lu cell, C2C12 cell): A major event leading to Smad3 activation is the TGF-beta-induced, TbetaRI-mediated phosphorylation at two C-terminal serine residues, Ser-423 and Ser-425, which triggers dissociation of Smad3 from its receptors to form a complex with Smad4 and accumulate in the nucleus
21. Av/b1 integrin (complex: ITGB1, ITGAV) [receptor] up-regulates the activity of TGFB1 [extracellular] by binding.
  Evidence (PMID 21900405; Homo sapiens): TGF-β ACTIVATION BY RGD-BINDING INTEGRINS. Particularly strong evidence indicates that the integrins αvβ6 and αvβ8 are physiologically direct activators of TGF-β1 and TGF-β3. Activation requires the cytoplasmic domain of β6 and a functional actin cytoskeleton, suggesting that force generated by the actin cytoskeleton and transmitted via αvβ6 to LAP is required for activation.
22. Av/b1 integrin (complex) [receptor] up-regulates the activity of PTK2 (indirect).
  Evidence (PMID 15688067; Homo sapiens): Focal adhesion kinase (FAK) is activated by growth factors and integrins during migration, and functions as a receptor-proximal regulator of cell motility. At contacts between cells and the extracellular matrix, FAK functions as an adaptor protein to recruit other focal contact proteins or their regulators, which affects the assembly or disassembly of focal contacts. Whereas it was first hypothesized that FAK might bind directly to the cytoplasmic tails of integrins, accumulated evidence supports an indirect association of FAK with integrins through binding to integrin-associated proteins such as paxillin and talin.
23. Av/b3 integrin (complex: ITGB3, ITGAV) [receptor] up-regulates the activity of TGFB1 [extracellular] by binding.
  Evidence (PMID 21900405; Homo sapiens): TGF-β ACTIVATION BY RGD-BINDING INTEGRINS. Particularly strong evidence indicates that the integrins αvβ6 and αvβ8 are physiologically direct activators of TGF-β1 and TGF-β3. Activation requires the cytoplasmic domain of β6 and a functional actin cytoskeleton, suggesting that force generated by the actin cytoskeleton and transmitted via αvβ6 to LAP is required for activation.
24. Av/b3 integrin (complex) [receptor] up-regulates the activity of KRAS by binding.
  Evidence (PMID 32745890; Homo sapiens, pancreatic cancer cell; Oncogenic RAS): Oncogenic RAS requires a protein scaffold to induce downstream signaling and macropinocytosis, three separate studies have identified upstream and downstream regulators that help drive this process in cancer cells. Anchorage-independent growth of cancer cells is supported by avb3 integrins which can be clustered by the extracellular lectin, galectin-3 to drive mutant RAS-mediated macropinocytosis for nutrient supplementation and growth of anchorage-independent cells. Secreted galectin-3 was found to bind to the N-glycans on surface avb3 integrins, clustering the integrins on the surface of the nonadherent cells for the recruitment of mutant KRAS as a signaling platform for inducing macropinocytosis.
25. Av/b3 integrin (complex) [receptor] up-regulates the activity of PTK2 (indirect).
  Evidence (PMID 15688067; Homo sapiens): Focal adhesion kinase (FAK) is activated by growth factors and integrins during migration, and functions as a receptor-proximal regulator of cell motility. At contacts between cells and the extracellular matrix, FAK functions as an adaptor protein to recruit other focal contact proteins or their regulators, which affects the assembly or disassembly of focal contacts. Whereas it was first hypothesized that FAK might bind directly to the cytoplasmic tails of integrins, accumulated evidence supports an indirect association of FAK with integrins through binding to integrin-associated proteins such as paxillin and talin.
26. Av/b5 integrin (complex: ITGAV, ITGB5) [receptor] up-regulates the activity of TGFB1 [extracellular] by binding.
  Evidence (PMID 21900405; Homo sapiens): TGF-β ACTIVATION BY RGD-BINDING INTEGRINS. Particularly strong evidence indicates that the integrins αvβ6 and αvβ8 are physiologically direct activators of TGF-β1 and TGF-β3. Activation requires the cytoplasmic domain of β6 and a functional actin cytoskeleton, suggesting that force generated by the actin cytoskeleton and transmitted via αvβ6 to LAP is required for activation.
27. Av/b6 integrin (complex: ITGAV, ITGB6) [receptor] up-regulates the activity of TGFB3 [extracellular] by binding.
  Evidence (PMID 21900405; Homo sapiens): TGF-β ACTIVATION BY RGD-BINDING INTEGRINS. Particularly strong evidence indicates that the integrins αvβ6 and αvβ8 are physiologically direct activators of TGF-β1 and TGF-β3. Activation requires the cytoplasmic domain of β6 and a functional actin cytoskeleton, suggesting that force generated by the actin cytoskeleton and transmitted via αvβ6 to LAP is required for activation.
28. Av/b6 integrin (complex) [receptor] up-regulates the activity of TGFB1 [extracellular] by binding.
  Evidence (PMID 21900405; Homo sapiens): TGF-β ACTIVATION BY RGD-BINDING INTEGRINS. Particularly strong evidence indicates that the integrins αvβ6 and αvβ8 are physiologically direct activators of TGF-β1 and TGF-β3. Activation requires the cytoplasmic domain of β6 and a functional actin cytoskeleton, suggesting that force generated by the actin cytoskeleton and transmitted via αvβ6 to LAP is required for activation.
29. Av/b6 integrin (complex) [receptor] up-regulates the activity of PTK2 (indirect).
  Evidence (PMID 15688067; Homo sapiens): Focal adhesion kinase (FAK) is activated by growth factors and integrins during migration, and functions as a receptor-proximal regulator of cell motility. At contacts between cells and the extracellular matrix, FAK functions as an adaptor protein to recruit other focal contact proteins or their regulators, which affects the assembly or disassembly of focal contacts. Whereas it was first hypothesized that FAK might bind directly to the cytoplasmic tails of integrins, accumulated evidence supports an indirect association of FAK with integrins through binding to integrin-associated proteins such as paxillin and talin.
30. Av/b8 integrin (complex: ITGAV, ITGB8) [receptor] up-regulates the activity of TGFB1 [extracellular] by binding.
  Evidence (PMID 21900405; Homo sapiens): TGF-β ACTIVATION BY RGD-BINDING INTEGRINS. Particularly strong evidence indicates that the integrins αvβ6 and αvβ8 are physiologically direct activators of TGF-β1 and TGF-β3. Activation requires the cytoplasmic domain of β6 and a functional actin cytoskeleton, suggesting that force generated by the actin cytoskeleton and transmitted via αvβ6 to LAP is required for activation.
31. KRAS (GTPase KRas) up-regulates the activity of BRAF by binding.
  Evidence (PMID 21779497; Homo sapiens): The raf family of proteins (raf-1, a-raf, and b-raf) is serine/threonine kinases that bind to the effector region of ras-gtp, thus inducing translocation of the protein to the plasma membrane. Once there, raf proteins are activated and phosphorylated by different protein kinases.
32. PTK2 (Focal adhesion kinase 1) up-regulates PI3K (complex) by binding.
  Evidence (PMID 9416004; Homo sapiens): Pi3-kinase has also been shown to bind fak in a cell cell adhesion-dipendent manner at the major autophosphorylation site y397. This association could live to activation of pi3-kinase and its downstream effectors.
33. BRAF (Serine/threonine-protein kinase B-raf) up-regulates the activity of MEK1/2 (protein family) by phosphorylation.
  Evidence (PMID 8131746; Mus musculus): Activation of mek family kinases requires phosphorylation of two conserved ser/thr residueserine residues 218 and 222 of human mek1 are the primary sites for phosphorylation by c-raf.
34. PI3K (complex: PIK3R1, PIK3CA) up-regulates the activity of AKT (protein family) by phosphorylation.
  Evidence (PMID 15526160; Homo sapiens): C-Kit promotes survival via PI3-kinase-dependent activation of Akt and phosphorylation of Bad, a pro-apoptotic molecule, at S136 in vivo.
35. SMAD3/SMAD4 (complex: SMAD3, SMAD4) [nuclear factor] up-regulates the activity of HMGA2 by binding.
  Evidence (PMID 18832382; Homo sapiens, HEK-293T cell): In the present study we investigated the molecular mechanisms by which HMGA2 induces EMT. We found that HMGA2 regulates expression of many important repressors of E-cadherin. Among these, we analyzed in detail the zinc-finger transcription factor SNAIL1, which plays key roles in tumor progression and EMT. We demonstrate that HMGA2 directly binds to the SNAIL1 promoter and acts as a transcriptional regulator of SNAIL1 expression. Furthermore, we observed that HMGA2 cooperates with the TGF-beta/Smad pathway in regulating SNAIL1 gene expression. The mechanism behind this cooperation involves physical interaction between these factors, leading to an increased binding of Smads to the SNAIL1 promoter
36. SMAD3/SMAD4 (complex) [nuclear factor] up-regulates Fibrosis (phenotype) (indirect).
  Evidence (PMID 24877152; Homo sapiens): Conversely, a reduced amount of IGF-1R diminished the levels of P-AKT, allowing dissociation and nuclear translocation of Smad3 and enhancement of the TGFβ1 signaling pathway and fibrosis
37. HMGA2 (High mobility group protein HMGI-C) increases the expression of SNAI1 [nuclear factor] by transcriptional regulation.
  Evidence (PMID 18832382; Homo sapiens, HEK-293T cell): In the present study we investigated the molecular mechanisms by which HMGA2 induces EMT. We found that HMGA2 regulates expression of many important repressors of E-cadherin. Among these, we analyzed in detail the zinc-finger transcription factor SNAIL1, which plays key roles in tumor progression and EMT. We demonstrate that HMGA2 directly binds to the SNAIL1 promoter and acts as a transcriptional regulator of SNAIL1 expression. Furthermore, we observed that HMGA2 cooperates with the TGF-beta/Smad pathway in regulating SNAIL1 gene expression. The mechanism behind this cooperation involves physical interaction between these factors, leading to an increased binding of Smads to the SNAIL1 promoter
38. AKT (protein family: AKT1, AKT2, AKT3) down-regulates the activity of FOXO1 [nuclear factor] by phosphorylation at Ser256 (SPRRRAAsMDNNSKF).
  Evidence (PMID 30519351; Homo sapiens, PANC-1 cell): The results showed that TNC induced the cytoplasmic translocation of pFOXO1 via regulation of AKT activation. As shown in Fig. 3C, stimulation of PANC-1 cells with exogenous TNC markedly increased the phosphorylation of AKT and FOXO1. Our study showed that pFOXO1 translocates from the nucleus to the cell cytoplasm after exogenous TNC treatment, which indicates that its transcriptional activity was inhibited.
  Evidence (PMID 10377430; in vitro, CV-1 cell): Here we show that the activation of phosphatidylinositol 3 (PI3) kinase by extracellular growth factors induces phosphorylation, nuclear export, and transcriptional inactivation of FKHR1, a member of the FKHR subclass of the forkhead family of transcription factors. Protein kinase B (PKB)/Akt, a key mediator of PI3 kinase signal transduction, phosphorylated recombinant FKHR1 in vitro at threonine-24 and serine-253. Mutants FKHR1(T24A), FKHR1(S253A), and FKHR1(T24A/S253A) were resistant to both PKB/Akt-mediated phosphorylation and PI3 kinase-stimulated nuclear export. These results indicate that phosphorylation by PKB/Akt negatively regulates FKHR1 by promoting export from the nucleus.
39. AKT (protein family) up-regulates CTNNB1 by phosphorylation at Ser552 (QDTQRRTsMGGTQQQ).
  Evidence (PMID 17287208; Homo sapiens): Phosphorylation of beta-catenin by akt promotes beta-catenin transcriptional activity we have demonstrated that akt phosphorylates beta-catenin at ser552 in vitro and in vivo.
40. MEK1/2 (protein family: MAP2K2, MAP2K1) up-regulates ERK1/2 (protein family) by phosphorylation.
  Evidence (PMID 11971971; Homo sapiens): Mapk1 is phosphorylated by map2k1/mek1 and map2k2/mek2 on thr-185 and tyr-187 in response to external stimuli like insulin or ngf. Both phosphorylations are required for activity.
41. CTNNB1 (Catenin beta-1) up-regulates Proliferation (phenotype) (indirect).
  Evidence (PMID 18697834; Homo sapiens): we showed that β-catenin, a key component of the canonical Wnt-signalling cascade, is present in quiescent satellite cells in the inactive form, but subsequently becomes activated following satellite-cell activation. This observation suggests that the proliferation initiated by the Wnt-signalling cascade does not have to rely on transcription of β-catenin, but rather on activation of this protein, which is already present within the quiescent satellite cells.
42. ERK1/2 (protein family: MAPK3, MAPK1) up-regulates Proliferation (phenotype) (indirect).
  Evidence (PMID 19819937; Homo sapiens): In addition to the JAK2–STAT5 pathway, the Ras GTPase–extracellular signal-regulated kinase (Ras–ERK) pathway has also been implicated in signaling of IL-5 and is important for IL-5-dependent cell survival, proliferation and differentiation of eosinophils.
43. SNAI1 (Zinc finger protein SNAI1) [nuclear factor] down-regulates the quantity of CDH1 [receptor] by transcriptional regulation (indirect).
  Evidence (PMID 19055748; Homo sapiens): Taken together these results suggest that SNAI1 functional blockade is leading to partial re-expression of E-cadherin (i.e. at the level of transcription), to a decrease in PAI-1 and to a more collective migration, while the parental cells expressing SNAI1 have less E-cadherin, more PAI 1, and migrate individually. We suggest that the present study establishes a relation between SNAI1 function, PAI-1 distribution and EMT status.
44. FOXO1 (Forkhead box protein O1) [nuclear factor] increases the expression of CDKN1B by transcriptional regulation.
  Evidence (PMID 30519351; Homo sapiens, PANC-1 cell): To date , we have found that TNC regulates the transcriptional activity of FOXO1. And p27Kip1 is one of the transcriptional targets of FOXO1 (Fig. 5A). We speculated that TNC could regulate the binding of FOXO1 to the CDKN1B promoter.
45. CDH1 (Cadherin-1) [receptor] down-regulates Epithelial-mesenchymal_transition (phenotype) (indirect).
  Evidence (PMID 15601859): A hallmark characteristic of epithelial tumor progression as well as some processes of normal development is the loss of the epithelial phenotype and acquisition of a motile or mesenchymal phenotype. Such epithelial to mesenchymal transitions are accompanied by the loss of E-cadherin function by either transcriptional or posttranscriptional mechanisms.
46. CDKN1B (Cyclin-dependent kinase inhibitor 1B) down-regulates Proliferation (phenotype) (indirect).
  Evidence (PMID 22343731; Homo sapiens, SGC-7901 cell): The results of the MTT assay and growth curves revealed that the cells transfected with pEGFP-p27kip1 had a significant growth inhibition when compared with cells transfected with pEGFP-NC (Fig. 5B and D). These data indicated that overexpression of p27kip1 could arrest cell-cycle progression and decrease proliferation of SGC-7901 cells.

Genes: AKT1, AKT2, AKT3, BRAF, CDH1, CDKN1B, CTNNB1, FN1, FOXO1, HMGA2, ITGAV, ITGB1, ITGB3, ITGB5, ITGB6, ITGB8, KRAS, MAP2K1, MAP2K2, MAPK1, MAPK3, PIK3CA, PIK3R1, PTK2, SMAD3, SMAD4, SNAI1, TGFB1, TGFB3, TGFBR1, TNC

Pathway: Tenascin-C in PDAC
SIGNOR pathway: SIGNOR-TCIP